Enzyme: Transferred to 1.5.8.4
EC 1.5.99.2
Class: Oxidoreductases > Acting on the CH-NH group of donors > With unknown physiological acceptors

[Comment]
* Transferred entry: dimethylglycine dehydrogenase. Now EC 1.5.8.4, dimethylglycine dehydrogenase

[History]
* EC 1.5.99.2 created 1972, deleted 2012
